Retinoic acid receptors-mediated signaling

Organism: Homo sapiens
Source: NCI-Nature Pathway Interaction Database retinoic_acid_pathway

Outcomes:
- positive regulation of DNA binding: positive regulators: RAR alpha/9cRA/Cyclin H {active, form 2}
- proteasomal ubiquitin-dependent protein catabolic process: positive regulators: RAR alpha (RARA) {O-phospho-L-threonine at 181, ubiquitinylated lysine at 181, O-phospho-L-serine at 445, O-phospho-L-serine at 461}
- proteasomal ubiquitin-dependent protein catabolic process: positive regulators: RAR gamma2/9cRA {active, form 2}
- proteasomal ubiquitin-dependent protein catabolic process: positive regulators: RARs/AIB1/Cbp/p300/PCAF/9cRA

Steps (the source gives no order; links and order are inferred where one step's product is used by another):

Step 1: Complex assembly
Inputs: RAR alpha (RARA) + 9cRA
Outputs: RAR alpha/9cRA {active, form 2}
Enzyme or catalyst: PKA (PRKACA) {active}
Where:
  RAR alpha/9cRA {active, form 2} = complex of RAR alpha (RARA) {O-phospho-L-serine at 369}, 9cRA
References, PMID: 16769902, 7476969
Followed by: step 2

Step 2: Complex assembly
Inputs: Cyclin H (CCNH) + RAR alpha/9cRA {active, form 2}
Outputs: RAR alpha/9cRA/Cyclin H {active, form 1}
Enzyme or catalyst: TFIIH
Where:
  RAR alpha/9cRA/Cyclin H {active, form 1} = complex of RAR alpha (RARA) {O-phospho-L-serine at 77, O-phospho-L-serine at 369}, Cyclin H (CCNH), 9cRA
  TFIIH = complex of Cdk7, Cyclin H (CCNH), TFIIH core complex, MAT1 (MNAT1)
References, PMID: 16769902, 16275922
Followed by: step 3

Step 3: Complex assembly
Inputs: RXR alpha (RXRA) + RAR alpha/9cRA/Cyclin H {active, form 1}
Outputs: RAR alpha/9cRA/Cyclin H {active, form 2}
Where:
  RAR alpha/9cRA/Cyclin H {active, form 2} = complex of RXR alpha (RXRA), RAR alpha (RARA) {O-phospho-L-serine at 77, O-phospho-L-serine at 369}, Cyclin H (CCNH), 9cRA
References, PMID: 16769902
Followed by: positive regulation of DNA binding

Step 4
Inputs: Akt1
Outputs: Akt1 {active, O-phospho-L-threonine at 308, O-phospho-L-serine at 473, O4'-phospho-L-tyrosine at 474} [plasma membrane]
Enzyme or catalyst: RARs
Positive regulators: the process negative regulation of phosphoinositide 3-kinase cascade
Negative regulators: CRBP1
Where:
  RARs = any of Rar alpha1 (RARA), RAR gamma1 (RARG), Rar beta3 (RARB), Rar beta1 (RARB), Rar beta2 (RARB), RAR gamma2, Rar beta4 (RARB), Rar alpha2 (RARA)
References, PMID: 15608670
Followed by: step 5, step 12

Step 5
Inputs: RAR alpha/RXRs
Outputs: RAR alpha/RXRs {inactive}
Enzyme or catalyst: Akt1 {active, O-phospho-L-threonine at 308, O-phospho-L-serine at 473, O4'-phospho-L-tyrosine at 474} [plasma membrane]
Where:
  RAR alpha/RXRs = complex of RAR alpha (RARA), RXRs
  RXRs = any of Rxr beta short (RXRB), Rxr gamma (RXRG), Rxr beta long (RXRB), RXR alpha (RXRA)
  RAR alpha/RXRs {inactive} = complex of RAR alpha (RARA) {O-phospho-L-serine at 96}, RXRs
References, PMID: 16417524

Step 6: Complex assembly
Inputs: RAR alpha/RXRs
Outputs: RAR alpha (RARA) {O-phospho-L-serine at 157} + RXRs
Enzyme or catalyst: PKC alpha (PRKCA) {active}
References, PMID: 10608897, 8145770
Followed by: step 10, step 8

Step 7: Complex assembly
Inputs: RAR alpha/RXRs
Outputs: RAR alpha (RARA) {O-phospho-L-serine at 157} + RXRs
Enzyme or catalyst: PKC gamma (PRKCG) {active}
References, PMID: 10608897, 8145770
Followed by: step 10, step 8

Step 8: Complex assembly
Inputs: Vit D3 + VDR/VDR/DNA + RXRs
Outputs: VDR/VDR/Vit D3 + RXRs/VDR/DNA/Vit D3
Where:
  VDR/VDR/DNA = complex of 2 VDR, DNA (RNA)
  VDR/VDR/Vit D3 = complex of Vit D3, 2 VDR
  RXRs/VDR/DNA/Vit D3 = complex of RXRs, VDR, Vit D3, DNA (RNA)
References, PMID: 8164684
Followed by: step 9

Step 9: Complex assembly
Inputs: RXRs/VDR/DNA/Vit D3 + 9cRA [extracellular region]
Outputs: VDR/Vit D3/DNA + RXRs/RXRs/DNA/9cRA
Where:
  VDR/Vit D3/DNA = complex of Vit D3, VDR, DNA (RNA)
  RXRs/RXRs/DNA/9cRA = complex of 2 RXRs, DNA (RNA), 9cRA
References, PMID: 8164684

Step 10
Inputs: RXRs

Step 11: Gene expression
Product: NRIP1
Positive regulators: RXRs/RARs
Where:
  RXRs/RARs = complex of RXRs, RARs
References, PMID: 17088940, 11467847
Followed by: step 12

Step 12: Complex assembly
Inputs: 9cRA + RXRs/RARs + NRIP1 + SMRT (N-CoR2) (NCOR2)
Outputs: RXRs/RARs/SMRT(N-CoR2)/9cRA {inactive} + RXRs/RARs/NRIP1/9cRA
Enzyme or catalyst: Erk1-2-active (MAPK3) {active} | Akt1 {active, O-phospho-L-threonine at 308, O-phospho-L-serine at 473, O4'-phospho-L-tyrosine at 474} [plasma membrane]
Where:
  RXRs/RARs/SMRT(N-CoR2)/9cRA {inactive} = complex of RXRs, 9cRA, RARs, SMRT (N-CoR2) (NCOR2) {O-phospho-L-threonine at 1112}
  RXRs/RARs/NRIP1/9cRA = complex of RXRs, 9cRA, NRIP1 {O-phospho-L-threonine at 202, O-phospho-L-threonine at 207, O-phospho-L-serine at 358}, RARs
  Erk1-2-active (MAPK3) {active} = any of Erk1 (MAPK3) {active, O-phospho-L-threonine at 201, O4'-phospho-L-tyrosine at 203}, Erk2 (MAPK1) {active, O-phospho-L-threonine at 182, O4'-phospho-L-tyrosine at 184}
References, PMID: 16093479, 7791761, 16613989, 10938135, 17088940, 11467847
Followed by: step 13

Step 13: Complex assembly
Inputs: HDAC1 [nucleus] + HDAC3 [nucleus] + RXRs/RARs/NRIP1/9cRA
Outputs: RXRs/RARs/NRIP1/9cRA/HDAC1 {inactive} + RXRs/RARs/NRIP1/9cRA/HDAC3 {inactive}
Where:
  RXRs/RARs/NRIP1/9cRA/HDAC1 {inactive} = complex of HDAC1 {active}, RXRs, 9cRA, NRIP1 {O-phospho-L-threonine at 202, O-phospho-L-threonine at 207, O-phospho-L-serine at 358}, RARs
  RXRs/RARs/NRIP1/9cRA/HDAC3 {inactive} = complex of RXRs, HDAC3 {active}, 9cRA, NRIP1 {O-phospho-L-threonine at 202, O-phospho-L-threonine at 207, O-phospho-L-serine at 358}, RARs
References, PMID: 16093479, 11006275, 17088940

Step 14: Complex assembly
Inputs: RARs + AIB1 (NCOA3) + 9cRA + Cbp/p300/PCAF [nucleus]
Outputs: RARs/AIB1/Cbp/p300/PCAF/9cRA {active}
Where:
  Cbp/p300/PCAF = complex of Cbp/p300, PCAF (KAT2B)
  Cbp/p300 = any of p300 (EP300), CBP (CREBBP)
  RARs/AIB1/Cbp/p300/PCAF/9cRA {active} = complex of AIB1 (NCOA3), 9cRA, RARs, Cbp/p300, PCAF (KAT2B)
References, PMID: 14535629, 9192892, 12885766
Followed by: step 15

Step 15
Inputs: RARs/AIB1/Cbp/p300/PCAF/9cRA {active}
Outputs: RARs/AIB1/Cbp/p300/PCAF/9cRA
Enzyme or catalyst: p38 alpha (MAPK14) {active, O-phospho-L-threonine at 180, O4'-phospho-L-tyrosine at 182}
Where:
  RARs/AIB1/Cbp/p300/PCAF/9cRA = complex of AIB1 (NCOA3) {O-phospho-L-serine at 860}, 9cRA, RARs, Cbp/p300, PCAF (KAT2B)
References, PMID: 16456540
Followed by: proteasomal ubiquitin-dependent protein catabolic process

Step 16: Transport
Inputs: 9cRA [extracellular region]
Outputs: 9cRA [cytoplasm]
Followed by: step 17

Step 17: Complex assembly
Inputs: 9cRA [cytoplasm] + CRBP1
Outputs: CRBP1/9-cic-RA [nucleus]
Where:
  CRBP1/9-cic-RA = complex of CRBP1, 9cRA

Step 18: Complex assembly
Inputs: RAR gamma2 + 9cRA
Outputs: RAR gamma2/9cRA {active, form 2}
Enzyme or catalyst: p38 alpha (MAPK14) {active, O-phospho-L-threonine at 180, O4'-phospho-L-tyrosine at 182} | TFIIH
Where:
  RAR gamma2/9cRA {active, form 2} = complex of RAR gamma2 {O-phospho-L-serine at 66, O-phospho-L-serine at 68}, 9cRA
References, PMID: 10748061, 12110588, 12032135
Followed by: proteasomal ubiquitin-dependent protein catabolic process

Step 19
Inputs: RXR alpha (RXRA)
Outputs: RXR alpha (RXRA) {O-phospho-L-serine at 61, O-phospho-L-serine at 75, O-phospho-L-threonine at 87, O-phospho-L-serine at 265}
Enzyme or catalyst: Erk1 (MAPK3) {active, O-phospho-L-threonine at 202, O4'-phospho-L-tyrosine at 204} [cytoplasm]
References, PMID: 12824162, 11606411, 15688020, 10383391

Step 20: Complex assembly
Inputs: Src-1 (NCOA1) + RARs + 9cRA + Cbp/p300/PCAF [nucleus]
Outputs: RARs/Src-1/Cbp/p300/PCAF/9cRA {active}
Where:
  RARs/Src-1/Cbp/p300/PCAF/9cRA {active} = complex of 9cRA, Src-1 (NCOA1), RARs, Cbp/p300, PCAF (KAT2B)
References, PMID: 14535629, 16723356, 9192892, 8855229

Step 21: Complex assembly
Inputs: RAR alpha (RARA) + 9cRA
Outputs: RAR alpha/9cRA {active, form 1}
Enzyme or catalyst: TFIIH
Where:
  RAR alpha/9cRA {active, form 1} = complex of RAR alpha (RARA) {O-phospho-L-serine at 77}, 9cRA
References, PMID: 16769902, 16275922, 11955452, 9230306

Step 22
Inputs: RAR alpha (RARA)
Outputs: RAR alpha (RARA) {ubiquitinylated lysine, O-phospho-L-threonine at 181, O-phospho-L-serine at 445, O-phospho-L-serine at 461}
Enzyme or catalyst: Jnk1 (MAPK8) {active} [nucleus]
Positive regulators: the process response to UV
References, PMID: 15657432

Step 23: Complex assembly
Inputs: RAR gamma1 (RARG) + 9cRA
Outputs: RAR gamma1/9cRA {active}
Enzyme or catalyst: PKA (PRKACA) {active}
Where:
  RAR gamma1/9cRA {active} = complex of RAR gamma1 (RARG) {O-phospho-L-serine at 371}, 9cRA
References, PMID: 9351827, 7476969

Step 24: Complex assembly
Inputs: Jnk1 (MAPK8) + RAR alpha (RARA)
Outputs: RAR alpha/Jnk1
Where:
  RAR alpha/Jnk1 = complex of Jnk1 (MAPK8), RAR alpha (RARA)

Step 25: Complex assembly
Inputs: TIF2 (NCOA2) + RARs + 9cRA + Cbp/p300/PCAF [nucleus]
Outputs: RARs/TIF2/Cbp/p300/PCAF/9cRA {active}
Where:
  RARs/TIF2/Cbp/p300/PCAF/9cRA {active} = complex of 9cRA, TIF2 (NCOA2), RARs, Cbp/p300, PCAF (KAT2B)
References, PMID: 14535629, 9192892

Step 26
Inputs: RXR alpha (RXRA)
Outputs: RXR alpha (RXRA) {O-phospho-L-serine at 61, O-phospho-L-serine at 75, O-phospho-L-threonine at 87, O4'-phospho-L-tyrosine at 169, O4'-phospho-L-tyrosine at 249, O-phospho-L-serine at 265, O4'-phospho-L-tyrosine at 397}
Enzyme or catalyst: Jnk1 (MAPK8) {active} [nucleus]
Positive regulators: the process response to UV
References, PMID: 16038797, 10938283, 10383391

Step 27: Complex assembly
Inputs: RAR gamma2 + 9cRA
Outputs: RAR gamma2/9cRA {active, form 1}
Enzyme or catalyst: PKA (PRKACA) {active}
Where:
  RAR gamma2/9cRA {active, form 1} = complex of RAR gamma2 {O-phospho-L-serine at 360}, 9cRA
References, PMID: 9351827, 7476969

Step 28
Inputs: RXR alpha (RXRA)
Outputs: RXR alpha (RXRA) {O-phospho-L-serine at 22}
Enzyme or catalyst: CDK1
References, PMID: 12032153, 10383391

Participating genes (31): AKT1, CCNH, CDK1, CDK7, CREBBP, EP300, HDAC1, HDAC3, KAT2B, MAPK1, MAPK14, MAPK3, MAPK8, MNAT1, NCOA1, NCOA2, NCOA3, NCOR2, NRIP1, P22932, PRKACA, PRKCA, PRKCG, RARA, RARB, RARG, RBP1, RXRA, RXRB, RXRG, VDR